IRAG2 (lymphoid-restricted membrane protein)
Signalling relations curated in SPIKE. Organism: Homo sapiens.

Interacts with: YWHAE (Y2H) [PMID 20936779]; YWHAZ (Y2H) [PMID 20936779]